MNXR137390: Acyl-[acyl-carrier-protein] transporter, mitochondrial

Reaction: Butyryl-ACP [side 1] = Butyryl-ACP [side 2]
Mass and charge balanced. Transport between compartments.

The same reaction in each source database:
- ModelSEED rxn13153 (Acyl-[acyl-carrier-protein] transporter, mitochondrial; Acyl-[acyl-carrier-protein] transporter; UAcyl_2_1): Butyryl-ACP [inside] = Butyryl-ACP [outside]
